Selenocysteinyl-tRNA(Sec) biosynthesis in Gillisella ampelina (strain ATCC BAA-846 / DSM 112012 / S4) (Agrobacterium vitis)

Class: Aminoacyl-tRNA biosynthesis

Sub-pathway: L-seryl-tRNA(Sec) from L-serine and tRNA(Sec)
Step 1 of 1: Serine--tRNA ligase, gene serS (Avi_2665), UniProt B9JXD8, EC 6.1.1.11
  tRNA(Ser) + L-serine + ATP = L-seryl-tRNA(Ser) + AMP + diphosphate + H(+) [RHEA:12292]
  tRNA(Sec) + L-serine + ATP = L-seryl-tRNA(Sec) + AMP + diphosphate + H(+) [RHEA:42580]
  Location: Cytoplasm
  Evidence for the pathway: by sequence model
